A lipid-related gene of Arabidopsis thaliana (LIPID MAPS Proteome Database).

EC Number: 3.1.1.-
Similarity: Belongs to the 'GDSL' lipolytic enzyme family. {ECO:0000305}.
Subcellular Location: Secreted {ECO:0000305}.
GO function: hydrolase activity, acting on ester bonds (IEA)
GO process: lipid catabolic process (IEA)
GO component: extracellular region (IEA)
Domains: Lipase, GDSL

Together, these records describe AT1G56670, GDSL esterase/lipase LIP-4 (Arabidopsis thaliana).